Rbl1: innate immunity interactions
Curated in InnateDB. Organism: Mus musculus.

- Stat4 interacts with Rbl1 (transcriptional regulation; Rbl1 dna). chromatin immunoprecipitation array, CD4-positive helper T cell, PMID 19710469